# Poxviridae virion membrane protein A13
KEGG ortholog K25956
Symbol: A13L

Pathways
  Virion - Orthopoxvirus (map03268)

Functional classification
  KEGG Orthology (KO) > Brite Hierarchies > Viral protein families > Viral proteins
  Viral proteins > dsDNA viruses > Poxviridae

References
  Unger B and Traktman P. Vaccinia virus morphogenesis: a13 phosphoprotein is required for assembly of mature virions. J Virol 78:8885-901 (2004) doi:10.1128/JVI.78.16.8885-8901.2004
